Candidate Homo sapiens genes, from OCR of the figure and alias matching: SLC1A5, ASNS, SLC2A1, PDK1, D2HGDH, ZEB1, AHR, APC, CTNNB1
Candidate Mus musculus genes, from OCR of the figure and alias matching: Slc1a5, Asns, Slc2a1, Pdk1, Hif1a, D2hgdh, Zeb1, Ahr, Apc, Ctnnb1

Caption: Schematic representation of how autonomous oncometabolites affect the development of CRC: (a) In the absence of glucose, the oncogenic Kras signaling upregulates the expression of asparagine synthetase (ASNS), the enzyme involved in conversion of aspartate (ASP) to asparagine (ASN), which in turn promotes proliferation. (b) KRAS and BRAF mutations lead to upregulation of the glucose and glutamine transporters SLC2A1 and SLC1A5 (Solute carrier family 2 and 5 member), respectively, which leads to an increased glutamine and glucose uptake that is crucial to sustain cancer cell proliferation. (c) Activation of the Wnt pathway suppresses oxidative phosphorylation (OXPHOS) and favors activation of the anaerobic glycolytic pathway, which leads to increased expression of vascular endothelial growth factor (VEGF), which in turn supports tumor angiogenesis and proliferation. (d) The accumulation of D-2-hydroxyglutarate (D-2HG) stimulates the expression of EMT (epithelial-mesenchymal transition) markers and anti-apoptotic genes, thereby promoting proliferation, invasiveness, and reduced apoptosis. (e) Kynurenine pathway metabolites (KPMs) accumulate in the cell due to the overexpression of the membrane solute carrier LAT1 (L-type/large amino acid transporter 1), which trigger the PI3K-AKT and β-catenin pathways to activate genes involved in proliferation. Moreover, kynurenine promotes the nuclear translocation of AHR (Aryl hydrocarbon receptor), which process leads to increased proliferation.
Paper: Microenvironmental Metabolites in the Intestine: Messengers between Health and Disease. Antonio Enrico Zaurito, et al. Metabolites. 2022 Jan;12(1):46. PMC8778376, F1
Pathway figure: Microenvironmental Metabolites in the Intestine: Messengers between Health and Disease
